decamethrin
Gallus gallus, Comparative Toxicogenomics Database, MeSH C017180

Decamethrin results in decreased expression of mRNA:
- BCL2 (PMID 35055458)

Decamethrin results in increased expression of mRNA:
- CASP3 (PMID 35055458)

Decamethrin results in increased expression of protein:
- GPT (PMID 35055458)

Interactions in context:
- Acetylcysteine inhibits the reaction [decamethrin results in decreased expression of BCL2 mRNA] (PMID 35055458)
- Acetylcysteine inhibits the reaction [decamethrin results in increased expression of CASP3 mRNA] (PMID 35055458)

Effects on cell and tissue processes:
- Acetylcysteine inhibits the reaction [[decamethrin affects creatinine metabolic process] which results in increased abundance of Creatinine], in Serum (PMID 35055458)
- decamethrin affects creatinine metabolic process, in Serum (PMID 35055458)
- [decamethrin affects creatinine metabolic process] which results in increased abundance of Creatinine, in Serum (PMID 35055458)
- Acetylcysteine inhibits the reaction [[decamethrin results in increased detection of oxidative stress] which results in increased abundance of Malondialdehyde], in Liver (PMID 35055458)
- Acetylcysteine inhibits the reaction [[decamethrin results in increased detection of oxidative stress] which results in increased abundance of Malondialdehyde], in Kidney (PMID 35055458)
- decamethrin results in increased detection of oxidative stress, in Liver (PMID 35055458)
- decamethrin results in increased detection of oxidative stress, in Kidney (PMID 35055458)
- [decamethrin results in increased detection of oxidative stress] which results in increased abundance of Malondialdehyde, in Liver (PMID 35055458)
- [decamethrin results in increased detection of oxidative stress] which results in increased abundance of Malondialdehyde, in Kidney (PMID 35055458)
- Acetylcysteine inhibits the reaction [[decamethrin affects glutathione metabolic process] which results in decreased abundance of Glutathione], in Liver (PMID 35055458)
- Acetylcysteine inhibits the reaction [[decamethrin affects glutathione metabolic process] which results in decreased abundance of Glutathione], in Kidney (PMID 35055458)
- decamethrin affects glutathione metabolic process, in Liver (PMID 35055458)
- [decamethrin affects glutathione metabolic process] which results in decreased abundance of Glutathione, in Kidney (PMID 35055458)
- [decamethrin affects glutathione metabolic process] which results in decreased abundance of Glutathione, in Liver (PMID 35055458)
- Acetylcysteine inhibits the reaction [decamethrin results in decreased superoxide dismutase activity], in Liver (PMID 35055458)
- Acetylcysteine inhibits the reaction [decamethrin results in decreased superoxide dismutase activity], in Kidney (PMID 35055458)
- decamethrin results in decreased superoxide dismutase activity, in Liver (PMID 35055458)
- decamethrin results in decreased superoxide dismutase activity, in Kidney (PMID 35055458)
- Acetylcysteine inhibits the reaction [[decamethrin affects urea metabolic process] which results in increased abundance of Urea], in Serum (PMID 35055458)
- decamethrin affects urea metabolic process, in Serum (PMID 35055458)
- [decamethrin affects urea metabolic process] which results in increased abundance of Urea, in Serum (PMID 35055458)
